Candidate Homo sapiens genes, from OCR of the figure and alias matching: STAT4, IL12RB2, SCFV

Caption: STAT4 activation and the expression of its downstream genes in the genome: TAA1 recognition by ScFv/IL-12Rβ receptor leads to STAT4 activation. Activated STAT4 binds to its conventional promoters in the T cell genome. This binding automatically expresses favorable genes in addition to expressing the inserted vector genes. STAT 4 conventional genes include IFN-γ and Tbx21 (T-bet), which induces TH1 phenotype and cytotoxicity in T cells (). This expression could potentiate T cells’ proliferation and survival and attenuate inflammatory processes in the tumor area. JAK2 also activates PI3K/AKT/mTOR cell survival signaling pathway, which plays a pivotal role in T cell proliferation, survival, and protein synthesis.
Paper: JAK/STAT-Dependent Chimeric Antigen Receptor (CAR) Expression: A Design Benefiting From a Dual AND/OR Gate Aiming to Increase Specificity, Reduce Tumor Escape and Affect Tumor Microenvironment. Javad Khanali, et al. Front Immunol. 2021;12:638639. PMC8220211, F6
Pathway figure: JAK/STAT-Dependent Chimeric Antigen Receptor (CAR) Expression: A Design Benefiting From a Dual AND/OR Gate Aiming to Increase Specificity, Reduce Tumor Escape and Affect Tumor Microenvironment
